MNXR150399: acyl-CoA:pseudotropine O-acyltransferase

Reaction: CoA + an O-acylpseudotropine = Acyl-CoA + Tropine
Not balanced or not checked.
Compounds:
- CoA (MNXM727276; chebi:57287), C21H32N7O16P3S, charge -4, SMILES CC(C)(COP(=O)([O-])OP(=O)([O-])OC[C@H]1O[C@@H](N2C=NC3=C2N=CN=C3N)[C@H](O)[C@@H]1OP(=O)([O-])[O-])[C@@H](O)C(=O)NCCC(=O)NCCS
- an O-acylpseudotropine (MNXM96089; chebi:52657), C9H14NO2*, charge 0, SMILES [*]C(=O)O[C@@H]1C[C@H]2CC[C@@H](C1)N2C
- Acyl-CoA (MNXM729259; keggC:C00040), C22H35N7O17P3S*, charge 0, SMILES [*]C(=O)SCCNC(=O)CCNC(=O)[C@H](O)C(C)(C)COP(=O)(O)OP(=O)(O)OC[C@H]1O[C@@H](N2C=NC3=C2N=CN=C3N)[C@H](O)[C@@H]1OP(=O)(O)O
- Tropine (MNXM733340; keggC:C00729), C8H15NO, charge 0, SMILES CN1C2CCC1CC(O)C2
EC numbers: 2.3.1.186 (pseudotropine acyltransferase)

The same reaction in each source database:
- KEGG R08713 (acyl-CoA:pseudotropine O-acyltransferase): Acyl-CoA + Pseudotropine <=> CoA + O-Acylpseudotropine
